RARG: pathway-derived functional interactions
Reactome functional interaction network. Organism: Homo sapiens.

RARG acts on [expression control, same complex, shared input] CRABP2, NCOA1, NCOA3, NCOR1.
RARG acts on [expression control] AMH, ARR3, CETP, KLF5, MIF, NKX2-1, PLAAT4, PNRC1, POU1F1, PTHLH, RARB, RPE65, S100A8, S100A9, SERPINF1, SFTPB, TGM1.
RARG acts on and is acted on by [activation] AKT1.
RARG acts on and is inhibited (-) by [activation, inhibition] EGR2, HOXB3, RBP1.
RARG is acted on by [activation] CCNH, CDK7, HOXA1, MAPK1, MAPK14, MAPK3, MNAT1, PRKACA.
RARG is acted on by [catalysis, same complex, shared input] ASH2L, DPY30, KDM6A, KMT2C, KMT2D, NCOA6, PAGR1, PAXIP1, RBBP5, WDR5.
RARG is acted on by [expression control, same complex, shared input] EP300.
RARG is functionally linked, without direction, to [same complex, same reaction, shared input] POLR2A, POLR2B, POLR2C, POLR2D, POLR2E, POLR2F, POLR2G, POLR2H, POLR2I, POLR2J, POLR2K, POLR2L.
RARG is functionally linked, without direction, to [same complex, same reaction] H3-3A, H3C1, H3C15, H4C1.
RARG is functionally linked, without direction, to [same complex, shared input] CREBBP, HDAC1, HDAC3, KAT2B, MED1, NCOA2, NCOR2, NRIP1, RXRA, RXRB, RXRG, VDR.
RARG is functionally linked, without direction, to [same complex] AJUBA, EED, EZH2, RBBP4, RBBP7, SUZ12, THRA, THRB.
RARG is functionally linked, without direction, to [same reaction, shared input] HOXB1, MEIS1, PBX1, PKNOX1.
RARG is functionally linked, without direction, to [same reaction] CNOT6, CNOT9, PIAS2, ZNF335.